Activation of mitogen-activated protein kinase kinase, extracellular signal-regulated kinase 1/2 leads to Increase, intracellular calcium
Key event relationship 2942, AOP-Wiki
Upstream event: Activation of mitogen-activated protein kinase kinase, extracellular signal-regulated kinase 1/2
Downstream event: Increase, intracellular calcium

Taxa (evidence): Rattus norvegicus (moderate), Mus musculus (moderate)
Life stages: Birth to < 1 month (moderate), 1 to < 3 months (moderate), Pregnancy (moderate)
Sex: Female (moderate), Mixed (moderate)

Part of:
- Activation of MEK-ERK1/2 leads to deficits in learning and cognition via disrupted neurotransmitter release (AOP 499)
- Activation of MEK-ERK1/2 leads to deficits in learning and cognition via ROS and apoptosis (AOP 500)

Description:
Astrocytes are networked together by a series of gap junctions permitting to propagate Ca2+ waves through the linked network (Lobsiger and Cleveland 2007), and Ca2+-mediated intercellular communication is a mechanism by which astrocytes communicate with each other and modulate the activity of adjacent cells (Verderio et al., 2001). Metal mixture (MM) induced alteration in astrocyte morphology may influence [Ca2+]i (Barres et al., 1989); in contrast, an increase in [Ca2+]i may also play a key role in altering astrocyte cytoskeleton, affecting the glia-neuron interaction (Shelton et al., 2000).
Inhibition of GFAP immunoreactivity by MM in developing brain appears to be caused by astrocyte apoptosis. In primary cultures of astrocytes, our data show that MM synergistically induced apoptosis (Rai and others 2010). This was manifested by the activation of MEK/ERK, followed by the activation of JNK pathways, which then enhanced intracellular Ca2+ levels and subsequently ROS generation.

Evidence collection:
This KER was identified as part of an Environmental Protection Agency effort to represent putative AOPs from peer-reviewed literature which were heretofore unrepresented in the AOP-Wiki. The KER is referenced in publications which were cited in the originating work for the putative AOP "Activation of MEK-ERK1/2 leads to deficits in learning and cognition via ROS and apoptosis", Katherine von Stackelberg & Elizabeth Guzy & Tian Chu & Birgit Claus Henn, 2015. Exposure to Mixtures of Metals and Neurodevelopmental Outcomes: A Multidisciplinary Review Using an Adverse Outcome Pathway Framework, Risk Analysis, John Wiley & Sons, vol. 35(6), pages 971-1016, June.
This evidence was assembled from a literature search relying on standard search engines such as PubMed, Web of Science, Google Scholar, Environmental Index, Scopus, Toxline, and Toxnet and the search strategy included terms related to metal mixtures, individual metals (e.g., arsenic, lead, manganese, and cadmium), neurodevelopmental health outcomes, and associated Medical Subject Headings (MeSH) terms.

Empirical evidence:
We treated the astrocytes with a metal-mixture (MM) of arsenic, cadmium, and lead and observed that the MM triggered [Ca2+]i release (Rai and others 2010). The [Ca2+]i release reached its peak after 30 min of MM treatment. Similarly, MM triggered ROS generation, and the ROS generation reached its peak after 1 h of MM treatment. To investigate whether the [Ca2+]i release was ROS, ERK1/2, or JNK1/2 –dependent, we incubated the MM-treated astrocytes with an antioxidant (a-tocopherol, 200 lg/ml), PD98059 (10lM), or SP600125 (10lM). a-Tocopherol itself was nontoxic. We observed that PD98059 (10lM) or SP600125 (10lM) suppressed [Ca2+]i release, but a-tocopherol (200 lg/ml) did not. This suggested that [Ca2+]i release in MM-treated astrocytes was ERK1/2 and JNK1/2 dependent (Rai and others 2010).
Yael and Breitbart (2015) demonstrated for the first time that mouse sperm ERK1/2 is activated upon ZP addition, and that ERK1/2 mediates the elevation of intracellular Ca2+ in the sperm cell prior to the occurrence of the acrosome reaction. The fact that the acrosome reaction, induced by the Ca2+-ionophore A23187, was not inhibited by U0126 suggests that ERK1/2 mediates the acrosome reaction by activating Ca2+ transport into the cell. Direct determination of intracellular [Ca2+] revealed that Ca2+ influx induced by EGF or ZP was completely blocked by U0126. Thus, it has been established that the increase in ERK1/2 phosphorylation/activation in response to ZP or by activation of the EGF receptor (EGFR) by EGF, is a key event for intracellular Ca2+ elevation and the subsequent occurrence of the acrosome reaction (Jaldety et al., 2015).
To examine the relationship between Ca2+ and Erk1/2 signaling, Levin and Borodinsky (2022) inhibited Mek1/2 with PD0325901 and found that this prevents the injury-induced increase in Ca2+ activity in cells lateral to the axial musculature across the entire 800 µm-wide region measured. This suggests that injury-induced Erk1/2 activation recruits Ca2+ activity to promote regeneration of the larval tail. Consistent with recruitment of Ca2+ activity across a wide region of tail, activated Erk1/2 is also present in at least the posterior 800 µm of stump (Levin et al., 2022). However, unlike Ca2+ activity, Erk1/2 signaling at 20 mpa is activated in a gradient. This could mean that even the lowest level of Erk1/2 signal measured in 800 µm of amputated tail is sufficient to induce the Ca2+ response, or that a signal is propagated anteriorly from the cells adjacent to the amputation where injury induces high Erk1/2 activation (Levin et al., 2022).

Time scale:
Exposures were conducted for 2 min, 5 min, 10 min, 30 min, 1 h, 2 h, and 24 h. The [Ca2+]i release reached its peak after 30 min of MM treatment (Rai and others 2010).

Feedback loops:
The activity of many protein kinases is modulated by Ca2+ and/or Ca2+/calmodulin either directly (PKC, CaM kinase II) or indirectly (PKA via stimulation of adenylyl cyclase and phosphodiesterase by Ca2+/calmodulin) (Kern et al., 1995). Therefore, the effects of Ca2+ and protein kinases on cytoskeletal proteins and neurite initiation are likely to be mediated, at least in part, by changes in protein phosphorylation (Kern et al., 1995).

References:
Asit Rai and others, Characterization of Developmental Neurotoxicity of As, Cd, and Pb Mixture: Synergistic Action of Metal Mixture in Glial and Neuronal Functions, Toxicological Sciences, Volume 118, Issue 2, December 2010, Pages 586–601, https://doi.org/10.1093/toxsci/kfq266
Barres, B. A., L. L. Chun, and Corey. "Calcium current in cortical astrocytes: induction by cAMP and neurotransmitters and permissive effect of serum factors." Journal of Neuroscience 9.9 (1989): 3169-3175.
Jaldety, Yael, and Haim Breitbart. "ERK1/2 mediates sperm acrosome reaction through elevation of intracellular calcium concentration." Zygote 23.5 (2015): 652-661.
Kern, Marcey, and Gerald Audesirk. "Inorganic lead may inhibit neurite development in cultured rat hippocampal neurons through hyperphosphorylation." Toxicology and applied pharmacology 134.1 (1995): 111-123.
Levin, Jacqueline B., and Laura N. Borodinsky. "Injury-induced Erk1/2 signaling tissue-specifically interacts with Ca2+ activity and is necessary for regeneration of spinal cord and skeletal muscle." Cell calcium 102 (2022): 102540.
Lobsiger, C. S., and Cleveland, D. W. (2007). Glial cells as intrinsic components of non-cell-autonomous neurodegenerative disease. Nat. Neuro-sci. 10, 1355–1360.
Shelton, Marilee K., and Ken D. McCarthy. "Hippocampal astrocytes exhibit Ca2+‐elevating muscarinic cholinergic and histaminergic receptors in situ." Journal of neurochemistry 74.2 (2000): 555-563.
Verderio, Claudia, and Michela Matteoli. "ATP mediates calcium signaling between astrocytes and microglial cells: modulation by IFN-γ." The Journal of Immunology 166.10 (2001): 6383-6391.